WNT5A
Type: protein
Organism: Homo sapiens
Identifier: P41221
Protein name: Protein Wnt-5a

Curated causal relations that act on it:
1. GPC4 (Glypican-4) up-regulates WNT5A by binding.
  Evidence (PMID 22302992; Homo sapiens): Gpc4 bound to wnt3a and wnt5a which activate the beta-catenin-dependent and -independent pathways, respectively, and colocalized with wnts on the cell surface. Expression of gpc4 enhanced the wnt3a-dependent beta-catenin pathway and the wnt5a-dependent beta-catenin-independent pathway, and knockdown of gpc4 suppressed both pathways
2. GLIS1 (Zinc finger protein GLIS1) increases the expression of WNT5A by transcriptional regulation.
  Evidence (PMID 32047936; Homo sapiens): GLIS1, a novel hypoxia-inducible transcription factor, promotes breast cancer cell motility via activation of WNT5A
3. SOSTDC1 (Sclerostin domain-containing protein 1) down-regulates the activity of WNT5A (indirect).
  Evidence (PMID 22829579; Mus musculus): Our laboratory identified an almost twofold upregulation of sclerostin domain-containing 1 (Sostdc1; also referred to as WISE, USAG-1, ectodin), a dual Bmp/Wnt inhibitor, in postnatal day (P)1 pancreata from transgenic mice misexpressing hepatocyte nuclear factor (Hnf)6 in islet endocrine cells.
4. GPC6 (Glypican-6) down-regulates the activity of WNT5A by binding.
  Evidence (PMID 31756413; Homo sapiens, HEK-293 cell): GPC6 binds to Wnt5a and inhibits its release from producing cells. Based on theseresults, and in our finding that GPC6 inhibits non-canonical Wnt signaling in the developing intestine,we tested the hypothesis that GPC6 binds to Wnt5aat the surface of the Wnt5a-producing mesenchymalcells and restrains its release from them.
5. hsa-miR-26a-5p (microRNA) represses the expression of WNT5A by post transcriptional regulation.
  Evidence (PMID 24972966; Homo sapiens, HEK-293T cell): Altogether, the findings suggested that miR-26a may function as a tumor suppressor in prostate cancer by targeting Wnt5a.
6. miR-139-3p (microRNA) destabilizes WNT5A by post transcriptional regulation.
  Evidence (PMID 36917402; Homo sapiens, Hep-G2 cell): Bioinformatics analysis showed that hsa-miR-139-3p may target Wnt5A to regulate the WNT pathway, which was further confirmed by Western-blot and dual-luciferase assays.
7. NFIA (Nuclear factor 1 A-type) down-regulates the quantity of WNT5A by transcriptional regulation.
  Evidence (PMID 31838646; Mus musculus): By integrating transcriptomic profiling (RNA-seq) of Nfia- and Nfix-deficient GNPs with epigenomic profiling (ChIP-seq against NFIA, NFIB and NFIX, and DNase I hypersensitivity assays), we reveal that these transcription factors share a large set of potential transcriptional targets, suggestive of complementary roles for these NFI family members in promoting neural development
8. NFIB (Nuclear factor 1 B-type) down-regulates the quantity of WNT5A by transcriptional regulation.
  Evidence (PMID 31838646; Mus musculus): By integrating transcriptomic profiling (RNA-seq) of Nfia- and Nfix-deficient GNPs with epigenomic profiling (ChIP-seq against NFIA, NFIB and NFIX, and DNase I hypersensitivity assays), we reveal that these transcription factors share a large set of potential transcriptional targets, suggestive of complementary roles for these NFI family members in promoting neural development
9. NFIX (Nuclear factor 1 X-type) down-regulates the quantity of WNT5A by transcriptional regulation.
  Evidence (PMID 31838646; Mus musculus): By integrating transcriptomic profiling (RNA-seq) of Nfia- and Nfix-deficient GNPs with epigenomic profiling (ChIP-seq against NFIA, NFIB and NFIX, and DNase I hypersensitivity assays), we reveal that these transcription factors share a large set of potential transcriptional targets, suggestive of complementary roles for these NFI family members in promoting neural development